microRNA: hsa-miR-8064
Species: Homo sapiens
Database: miRTarBase
Content: experimentally tested microRNA to target interactions; genes are those of the organism named

Weak evidence from HITS-CLIP, PMID 19536157 (12):
- RPL34 (ribosomal protein L34)
- BACH2 (BACH transcriptional regulator 2)
- ZNF551 (zinc finger protein 551)
- KBTBD13 (kelch repeat and BTB domain containing 13)
- PPARGC1A (PPARG coactivator 1 alpha)
- PER2 (period circadian regulator 2)
- IMP4 (IMP U3 small nucleolar ribonucleoprotein 4)
- OVOL1 (ovo like transcriptional repressor 1)
- ZNF518B (zinc finger protein 518B)
- HIF1AN (hypoxia inducible factor 1 subunit alpha inhibitor)
- AP5M1 (adaptor related protein complex 5 subunit mu 1)
- LCAT (lecithin-cholesterol acyltransferase)

Weak evidence from HITS-CLIP, PMID 23313552 (7):
TRAF3IP2 NAP1L4 TBPL1 CBX2 TPM1 NAIF1 C1orf216

Weak evidence from HITS-CLIP, PMID 23706177 (1):
- MIGA1 (mitoguardin 1)

Weak evidence from HITS-CLIP, PMID 23824327 (79):
- SCN8A (sodium voltage-gated channel alpha subunit 8)
- SOCS7 (suppressor of cytokine signaling 7)
- PELP1 (proline, glutamate and leucine rich protein 1)
- UBE2H (ubiquitin conjugating enzyme E2 H)
- SPTLC3 (serine palmitoyltransferase long chain base subunit 3)
- ZNF562 (zinc finger protein 562)
- NDUFA5 (NADH:ubiquinone oxidoreductase subunit A5)
- PTPN9 (protein tyrosine phosphatase non-receptor type 9)
- MPP2 (MAGUK p55 scaffold protein 2)
- GRK3 (G protein-coupled receptor kinase 3)
- UNC5B (unc-5 netrin receptor B)
- DCTN5 (dynactin subunit 5)
- DNAL1 (dynein axonemal light chain 1)
- RAB3C (RAB3C, member RAS oncogene family)
- B3GALT5 (beta-1,3-galactosyltransferase 5)
- SLC6A20 (solute carrier family 6 member 20)
- STRN (striatin)
- SSR1 (signal sequence receptor subunit 1)
- NACC2 (NACC family member 2)
- CPE (carboxypeptidase E)
- MAPKAPK2 (MAPK activated protein kinase 2)
- GPC4 (glypican 4)
- ITGA1 (integrin subunit alpha 1)
- IPCEF1 (interaction protein for cytohesin exchange factors 1)
- CFAP251 (cilia and flagella associated protein 251)
- SEMA4C (semaphorin 4C)
- GRIK3 (glutamate ionotropic receptor kainate type subunit 3)
- FGFR3 (fibroblast growth factor receptor 3)
- TXNL4B (thioredoxin like 4B)
- DSEL (dermatan sulfate epimerase like)
- PCK1 (phosphoenolpyruvate carboxykinase 1)
- GPRASP3 (G protein-coupled receptor associated sorting protein family member 3)
- KRTAP4-9 (keratin associated protein 4-9)
- EMC1 (ER membrane protein complex subunit 1)
- CADM3 (cell adhesion molecule 3)
- DYNLL2 (dynein light chain LC8-type 2)
- DSG2 (desmoglein 2)
- TFAM (transcription factor A, mitochondrial)
- SLBP (stem-loop histone mRNA binding protein)
- IL21R (interleukin 21 receptor)
- GNA14 (G protein subunit alpha 14)
- INKA2 (inka box actin regulator 2)
- NUS1 (NUS1 dehydrodolichyl diphosphate synthase subunit)
- PTP4A2 (protein tyrosine phosphatase 4A2)
- QTMAN (queuosine-tRNA mannosyltransferase)
- MDGA1 (MAM domain containing glycosylphosphatidylinositol anchor 1)
- FCN2 (ficolin 2)
- AGO2 (argonaute RISC catalytic component 2)
- WTIP (WT1 interacting protein)
- LRP6 (LDL receptor related protein 6)
- UBTF (upstream binding transcription factor)
- SLITRK4 (SLIT and NTRK like family member 4)
- FOXJ3 (forkhead box J3)
- TNRC6C (trinucleotide repeat containing adaptor 6C)
- CRY2 (cryptochrome circadian regulator 2)
- CCN4 (cellular communication network factor 4)
- MYORG (myogenesis regulating glycosidase)
- USH1G (USH1 protein network component sans)
- SLC1A5 (solute carrier family 1 member 5)
- ILRUN (inflammation and lipid regulator with UBA-like and NBR1-like domains)
- BPNT2 (3'(2'), 5'-bisphosphate nucleotidase 2)
- MLXIP (MLX interacting protein)
- SF3A1 (splicing factor 3a subunit 1)
- STYK1 (STY kinase 1)
- CRISPLD2 (cysteine rich secretory protein LCCL domain containing 2)
- ZNF280B (zinc finger protein 280B)
- CADPS (calcium dependent secretion activator)
- CD36 (CD36 molecule (CD36 blood group))
- STARD7 (StAR related lipid transfer domain containing 7)
- FBXL18 (F-box and leucine rich repeat protein 18)
- GSK3B (glycogen synthase kinase 3 beta)
- ZDHHC7 (zDHHC palmitoyltransferase 7)
- CCDC39 (coiled-coil domain 39 molecular ruler complex subunit)
- ETS1 (ETS proto-oncogene 1, transcription factor)
- WDR37 (WD repeat domain 37)
- BRI3BP (BRI3 binding protein)
- FAM174B (family with sequence similarity 174 member B)
- UMPS (uridine monophosphate synthetase)
- MAP3K21 (mitogen-activated protein kinase kinase kinase 21)

Weak evidence from HITS-CLIP, PMID 24906430 (7):
- SYT1 (synaptotagmin 1)
- MATN1 (matrilin 1)
- STX1B (syntaxin 1B)
- BNC2 (basonuclin zinc finger protein 2)
- MBNL3 (muscleblind like splicing regulator 3)
- ZBTB20 (zinc finger and BTB domain containing 20)
- CDK6 (cyclin dependent kinase 6)

Weak evidence from HITS-CLIP, PMID 27418678 (2):
- TAT (tyrosine aminotransferase)
- WDFY3 (WD repeat and FYVE domain containing 3)

Weak evidence from PAR-CLIP, HITS-CLIP, PMID 21572407 (1):
COXFA4L3

Weak evidence from PAR-CLIP, PMID 20371350 (5):
- C5orf24 (chromosome 5 open reading frame 24)
- GALNT7 (polypeptide N-acetylgalactosaminyltransferase 7)
- HOXA13 (homeobox A13)
- RABGEF1 (RAB guanine nucleotide exchange factor 1)
- ZBTB18 (zinc finger and BTB domain containing 18)

Weak evidence from PAR-CLIP, PMID 21572407 (8):
- AASDHPPT (aminoadipate-semialdehyde dehydrogenase-phosphopantetheinyl transferase)
- ATAT1 (alpha tubulin acetyltransferase 1)
- BCL2L11 (BCL2 like 11)
- CCND2 (cyclin D2)
- CNEP1R1 (CTD nuclear envelope phosphatase 1 regulatory subunit 1)
- FRMD3 (FERM domain containing 3)
- GSTM4 (glutathione S-transferase mu 4)
- SZRD1 (SUZ RNA binding domain containing 1)

Weak evidence from PAR-CLIP, PMID 22012620 (3):
- ABCC4 (ATP binding cassette subfamily C member 4 (PEL blood group))
- GOLGA3 (golgin A3)
- MBNL1 (muscleblind like splicing regulator 1)

Weak evidence from PAR-CLIP, PMID 22100165 (1):
OR2C3

Weak evidence from PAR-CLIP, PMID 22291592 (2):
CHMP3, RNF103-CHMP3

Weak evidence from PAR-CLIP, PMID 23446348 (2):
- MAP1B (microtubule associated protein 1B)
- IL20RB (interleukin 20 receptor subunit beta)

Weak evidence from PAR-CLIP, PMID 23592263 (8):
- EEPD1 (endonuclease/exonuclease/phosphatase family domain containing 1)
- PIM2 (Pim-2 proto-oncogene, serine/threonine kinase)
- VANGL1 (VANGL planar cell polarity protein 1)
- MFF (mitochondrial fission factor)
- WDR82P1 (WD repeat domain 82 pseudogene 1)
- IL10RA (interleukin 10 receptor subunit alpha)
- CLNS1A (chloride nucleotide-sensitive channel 1A)
- SLC25A25 (solute carrier family 25 member 25)

Weak evidence from PAR-CLIP, PMID 24398324 (1):
- BRD3 (bromodomain containing 3)

Weak evidence from PAR-CLIP, PMID 26701625 (1):
MEX3C

Weak evidence from PAR-CLIP, PMID 27292025 (1):
WASF2
